# Orexin (gene HCRT, UniProt O43612, HMDBP02340, locus 17q21); also called Hcrt, Hcrt1, Hcrt2, Hypocretin, Hypocretin-1, Hypocretin-2, Orexin-A, Orexin-B

Organism: Homo sapiens
Type: enzyme
Location: Cytoplasmic vesicle; Cell junction; synapse; Rough endoplasmic reticulum
General function: Involved in neuropeptide signaling pathway
Specific function: Neuropeptides that play a significant role in the regulation of food intake and sleep-wakefulness, possibly by coordinating the complex behavioral and physiologic responses of these complementary homeostatic functions. A broader role in the homeostatic regulation of energy metabolism, autonomic function, hormonal balance and the regulation of body fluids, is also suggested. Orexin-A binds to both OX1R and OX2R with a high affinity, whereas orexin-B binds only to OX2R with a similar high affinity
Domains: Orexin (PF02072)

## Associated metabolites
Pyroglutamic acid (PMID 10592235)

## Gene Ontology
Process: behavior; feeding behavior; neuropeptide signaling pathway; response to stimulus; g-protein coupled receptor protein signaling pathway; cell surface receptor linked signaling pathway; signaling pathway; signaling

## References
PMID 9491897, PMID 10364220, PMID 10583376, PMID 11340621, PMID 11283317, PMID 15479620, PMID 14769912, PMID 16429482, PMID 10973318